eicosanal (cpd24939) in ModelSEED biochemistry

formula C20H40O, charge 0, mass 296.0; SMILES CCCCCCCCCCCCCCCCCCCC=O; InChIKey FWBUWJHWAKTPHI-UHFFFAOYSA-N

Synonyms: icosanal

MetaCyc CPD-7882

Formed in:
- O2 + 1-eicosanol => H2O2 + eicosanal (rxn19102)
- NADP + 1-eicosanol <=> NADPH + H+ + eicosanal (rxn36103, EC 1.1.1.71)
- NAD + 1-eicosanol <=> NADH + H+ + eicosanal (rxn36104, EC 1.1.1.71)
Consumed in:
- NADPH + eicosanal => NADP + 9 H+ + Abietol (rxn36149, EC 1.1.1.71)
- NADH + eicosanal => NAD + 9 H+ + Abietol (rxn36150, EC 1.1.1.71)
- NADPH + eicosanal => NADP + 9 H+ + levopimaradienol (rxn36151, EC 1.1.1.71)
- NADH + eicosanal => NAD + 9 H+ + levopimaradienol (rxn36152, EC 1.1.1.71)
- NADPH + eicosanal => NADP + 9 H+ + neoabietadienol (rxn36153, EC 1.1.1.71)
- NADH + eicosanal => NAD + 9 H+ + neoabietadienol (rxn36154, EC 1.1.1.71)
- NADPH + eicosanal => NADP + 9 H+ + Palustradienol (rxn36155, EC 1.1.1.71)
- NADH + eicosanal => NAD + 9 H+ + Palustradienol (rxn36156, EC 1.1.1.71)
- NADPH + eicosanal => NADP + 11 H+ + dehydroabietadienol (rxn36157, EC 1.1.1.71)
- NADH + eicosanal => NAD + 11 H+ + dehydroabietadienol (rxn36158, EC 1.1.1.71)
- NADPH + eicosanal => NADP + 9 H+ + Isopimaradienol (rxn36159, EC 1.1.1.71)
- NADH + eicosanal => NAD + 9 H+ + Isopimaradienol (rxn36160, EC 1.1.1.71)
- H2O + NADP + eicosanal <=> NADPH + 12 H+ + (5Z,7E,9E,14Z,17Z)-Eicosapentaenoate (rxn36333, EC 1.2.1.5)
- H2O + NAD + eicosanal <=> NADH + 12 H+ + (5Z,7E,9E,14Z,17Z)-Eicosapentaenoate (rxn36334, EC 1.2.1.5)
- H2O + NADP + eicosanal <=> NADPH + 12 H+ + Eicosapentaenoic acid (rxn36347, EC 1.2.1.5)
- H2O + NAD + eicosanal <=> NADH + 12 H+ + Eicosapentaenoic acid (rxn36348, EC 1.2.1.5)
- H2O + NADP + eicosanal => NADPH + 2 H+ + Arachidic acid (rxn36361, EC 1.2.1.5)
- H2O + NAD + eicosanal => NADH + 2 H+ + Arachidic acid (rxn36362, EC 1.2.1.5)
- H2O + NADP + eicosanal <=> NADPH + 10 H+ + Arachidonate (rxn36375, EC 1.2.1.5)
- H2O + NAD + eicosanal <=> NADH + 10 H+ + Arachidonate (rxn36376, EC 1.2.1.5)
- H2O + NADP + eicosanal <=> NADPH + 4 H+ + Icosenoic acid (rxn36414, EC 1.2.1.5)
- H2O + NAD + eicosanal <=> NADH + 4 H+ + Icosenoic acid (rxn36415, EC 1.2.1.5)
- H2O + NADP + eicosanal <=> NADPH + 8 H+ + 8,11,14-Icosatrienoate (rxn36544, EC 1.2.1.5)
- H2O + NAD + eicosanal <=> NADH + 8 H+ + 8,11,14-Icosatrienoate (rxn36545, EC 1.2.1.5)
- H2O + NADP + eicosanal <=> NADPH + 10 H+ + eicosatetraenoate (rxn36546, EC 1.2.1.5)
- H2O + NAD + eicosanal <=> NADH + 10 H+ + eicosatetraenoate (rxn36547, EC 1.2.1.5)
- H2O + NADP + eicosanal <=> NADPH + 6 H+ + 11Z, 13Z-eicosadienoate (rxn36548, EC 1.2.1.5)
- H2O + NAD + eicosanal <=> NADH + 6 H+ + 11Z, 13Z-eicosadienoate (rxn36549, EC 1.2.1.5)
- H2O + NADP + eicosanal <=> NADPH + 6 H+ + 11E, 13E-eicosadienoate (rxn36550, EC 1.2.1.5)
- H2O + NAD + eicosanal <=> NADH + 6 H+ + 11E, 13E-eicosadienoate (rxn36551, EC 1.2.1.5)
- H2O + NADP + eicosanal <=> NADPH + 6 H+ + (11Z,13E)-eicosadienoate (rxn36552, EC 1.2.1.5)
- H2O + NAD + eicosanal <=> NADH + 6 H+ + (11Z,13E)-eicosadienoate (rxn36553, EC 1.2.1.5)
- H2O + NADP + eicosanal <=> NADPH + 6 H+ + (11E,13Z)-eicosadienoate (rxn36554, EC 1.2.1.5)
- H2O + NAD + eicosanal <=> NADH + 6 H+ + (11E,13Z)-eicosadienoate (rxn36555, EC 1.2.1.5)
- H+ + eicosanal <=> CO + n-nonadecane (rxn37847)